PF 5168899
Homo sapiens, Comparative Toxicogenomics Database, MeSH C560873

PF 5168899 results in decreased activity of protein:
- PDPK1 (PMID 21402045)

Interactions in context:
- PF 5168899 inhibits the reaction [IGF1 protein affects the localization of PDPK1 protein] (PMID 21402045)
